Automatic matches of the figure's words to Homo sapiens gene names (unchecked): MAN2C1, MAN2B1, NT5C2

Caption: The GDP-mannose biosynthesis pathway in Streptomyces coelicolor.
Paper: Disruption of the GDP-mannose synthesis pathway in Streptomyces coelicolor results in antibiotic hyper-susceptible phenotypes. Robert Howlett, et al. Microbiology. 2018 Apr;164(4):614-624. PMC5982138, Fig. 1
Pathway figure: The GDP-mannose biosynthesis pathway in Streptomyces coelicolor
